# CadR-PbrR regulon

Organism: Burkholderia cepacia AMMD
Source: RegPrecise 3
Regulator type: Transcription factor
Regulation mode: activator
Size: 1 genes in 1 operons
Method: comparative genomics reconstruction; positions are relative to the first gene's start codon

Regulated operons:
- cadA. Site: ACCTTGTAGTGGCTTCAGGGT at -622 (score 6.1). Genes: cadA (Bamb_0114): Lead, cadmium, zinc and mercury transporting ATPase (EC 3.6.3.3).

Biological process: Lead resistance; Cadmium resistance
Effector: Lead ion, (Pb2+); Cadmium, ion (Cd2+)
Regulator family: MerR
Regulator locus tag: Bamb_0113
Regulog: CadR-PbrR - Burkholderia
